PLK4 (polo like kinase 4)
Homo sapiens, iPTMnet

Substrates (phosphorylation sites) (7):
- CEP131 (centrosomal protein 131): S78 (UniProt); PMID 21406692
- CPAP (centrosome assembly and centriole elongation protein): S595 (neXtProt); S595 (SIGNOR); S595 (UniProt); PMID 20531387
- FBXW5 (F-box and WD repeat domain containing 5): S151 (UniProt); PMID 21725316
- HAND1 (heart and neural crest derivatives expressed 1): S109 (neXtProt); T107 (neXtProt); PMID 17891141
- PCM1 (pericentriolar material 1): S372 (UniProt); PMID 23186163
- PLK4 (polo like kinase 4): S22 (neXtProt); S282 (neXtProt); S285 (neXtProt); S291 (neXtProt); S297 (neXtProt); S298 (neXtProt); S301 (neXtProt); S303 (neXtProt); S305 (neXtProt); T170 (neXtProt); T289 (neXtProt); T292 (neXtProt); T295 (neXtProt); T300 (neXtProt); Y177 (neXtProt); S305 (SIGNOR); PMID 21985771, 20100909, 20032307
- TUBGCP6 (tubulin gamma complex component 6): S1041 (neXtProt); S1060 (neXtProt); S1068 (neXtProt); S1087 (neXtProt); S1095 (neXtProt); S1114 (neXtProt); S1122 (neXtProt); S1141 (neXtProt); S1149 (neXtProt); S1168 (neXtProt); S1176 (neXtProt); S1195 (neXtProt); S1203 (neXtProt); S1222 (neXtProt); S1230 (neXtProt); S1249 (neXtProt); S1257 (neXtProt); S1437 (neXtProt); S1465 (neXtProt); S392 (neXtProt); PMID 22302995
